Pathway figure: Schematic diagram illustrating the effects of targeted activation of ErbB4 receptor on neuronal aging via ferroptosis inhibition
Paper: Targeted ErbB4 receptor activation prevents D-galactose-induced neuronal senescence via inhibiting ferroptosis pathway. Ji-Ji Dao, et al. Front Pharmacol. 2025;16(NA). PMC11825806, F7
Automatic matches of the figure's words to Homo sapiens gene names (unchecked): SLC7A11, AKT1, GPX4, ERBB4

Caption: Schematic diagram illustrating the effects of targeted activation of ErbB4 receptor on neuronal aging via ferroptosis inhibition. Small molecule agonist (E4A)can activate ErbB4 receptors and regulate the Akt/Nrf2 signaling pathway to achieve neuroprotective effect in D-gal-induced neuronal aging. D-gal treatment increases the accumulation of advanced glycation end products (AGEs) which stimulates the production of reactive oxygen species (ROS) and increase the expression of senescence marker genes P53, P16, and P21. E4A can promote Akt1 phosphorylation and promote Nrf2 entrance into the nucleus, in which it involves in regulating the expression of ferroptosis suppressor gene, such as SLC7A11 and GPX4 to attenuate lipid peroxidation, which can inhibit cell ferroptosis and neuronal aging. The diagram was created with MedPeer (www.medpeer.cn)
